Involvement of the TGFB Signaling Pathway in the Development of YAP-Driven Osteosarcoma Lung Metastasis
Involvement of the TGF-β Signaling Pathway in the Development of YAP-Driven Osteosarcoma Lung Metastasis. Sarah Morice, et al. Front Oncol. 2021;11:765711. PMC8576330, F6

Depending on the transcription factor to which it will bind, YAP regulates the key functions of tumor development. (1) TEAD is crucial for YAP-driven cell proliferation and primary tumor growth: YAP/TEAD stimulates cell proliferation by regulating the expression of genes directly involved in cell cycle control or by regulating the expression of mediators of other signaling pathways involved in the cell cycle, such as Gli or AKT. (2) TGF-β/Smad3 is crucial for YAP-driven lung metastasis development: TGF-β stimulates “EMT-like”, cell migration and invasion in part by increasing MMP-2/MMP-9 expression. TGF-β upregulates the expression of osteolytic factors such as RANKL (receptor activator of nuclear factor kappa-B ligand) and IL-11 (interleukin-11) and therefore stimulate bone osteolysis and the secretion of protumoral factors. TGF-β upregulates PDGF (platelet-derived growth factor) and VEGF (vascular endothelial growth factor) expression, and therefore angiogenesis.

Possible Homo sapiens genes, matched automatically to the figure's text: AKT1, GLI1, TWIST2, TBR1, SMAD3, MMP2, MMP9, IL11
